MPTP (cpd02804) in ModelSEED biochemistry

formula C12H16N, charge 1, mass 173.0; SMILES C[NH+]1CC=C(c2ccccc2)CC1; InChIKey PLRACCBDVIHHLZ-UHFFFAOYSA-O

Synonyms: 1-Methyl-4-phenyl-1,2,3,6-tetrahydropyridine; 1-methyl-4-phenyl-1,2,3,6-tetrahydropyridine

KEGG C04599; MetaCyc CPD-22665

Consumed in:
- O2 + Methane + MPTP => H+ + Methanol + 1-Methyl-4-phenyl-1,2,3,6-tetrahydropyridine N-oxide (rxn03117, EC 1.14.13.8)
- NADPH + O2 + MPTP => H2O + NADP + 1-Methyl-4-phenyl-1,2,3,6-tetrahydropyridine N-oxide (rxn06719, EC 1.14.13.8)